LTB (Homo sapiens): relations recorded in Comparative Toxicogenomics Database
Pathway Commons computed the links between genes from records about chemicals. Many just mean that two genes share a chemical or a treatment in the cited papers.

LTB has its expression controlled by NOG [PMID 27188386]; TNF [PMID 30096344].
LTB is affected by 1-nitropyrene [PMID 19428942, 19879285]; 17beta-estradiol [PMID 23373633]; 2,3,7,8-tetrachlorodibenzodioxine [PMID 21851831, 28351761]; 2-naphthylamine [PMID 18247414]; 3,3',4,4',5-pentachlorobiphenyl [PMID 28351761]; 3-Nitrofluoranthene [PMID 19879285]; Arsenic [PMID 19962721, 24675094]; Arsenic Trioxide [PMID 24345465]; Nicotine [PMID 18247414]; Vitamin E [PMID 19244175]; aripiprazole [PMID 31476115]; benzo[a]pyrene [PMID 18247414, 21569818, 22610609, 25908611, 27901495, 28351761 and 1 more]; beta-naphthoflavone [PMID 32151702]; cadmium dichloride [PMID 12160620]; calcitriol [PMID 22615136]; cannabidiol [PMID 31250491]; cannabinoid [PMID 31250491]; chloroquine [PMID 15139008]; cisplatin [PMID 27594783]; clorgyline [PMID 19691856]; curcumin [PMID 17198877]; dexamethasone [PMID 12782123]; disodium selenite [PMID 16705456]; diuron [PMID 35967413]; dorsomorphin [PMID 27188386].
LTB is affected by ethylparaben [PMID 37690743]; fluoride salt [PMID 19962721]; gold molecular entity [PMID 30096344]; hydrogen peroxide [PMID 18951874]; leflunomide [PMID 28988120]; lipopolysaccharide [PMID 14644621, 19428942, 31059760]; nickel atom [PMID 25583101]; nickel dichloride [PMID 17312168]; ozone [PMID 31476115]; paracetamol [PMID 17562736, 31059760]; perfluorohexanesulfonic acid [PMID 25812627]; perfluorononanoic acid [PMID 25812627]; perfluorooctane-1-sulfonic acid [PMID 25812627]; perfluorooctanoic acid [PMID 25812627]; poly(ethylene glycol) [PMID 24888373]; progesterone [PMID 22615136]; raloxifene hydrochloride [PMID 19429434]; sanguinarine [PMID 24345465]; silicon dioxide [PMID 19428942, 22431001, 23221170, 23806026, 29341224]; silver molecular entity [PMID 30096344]; simvastatin [PMID 17428261]; theophylline [PMID 18951874]; trichostatin A [PMID 24935251, 26272509, 27188386]; valproic acid [PMID 29154799]; zoledronic acid [PMID 24714768].